Curated chemical-gene interactions, Comparative Toxicogenomics Database
Organism: Homo sapiens

The compound results in increased activity of protein:
- ABCB1 (PMID 23273999)

Interactions in context:
- CYP2D6 protein results in increased metabolism of and results in decreased methylation of the compound (PMID 19576971)
- [CYP2D6 protein results in increased metabolism of and results in decreased methylation of the compound] which results in increased chemical synthesis of alpha-methyldopamine (PMID 19576971)
- the compound affects the reaction [gamma-Aminobutyric Acid results in increased activity of [GABRA1 protein co-treated with GABBR2 protein co-treated with GABRG2 protein]] (PMID 21729720)
- 1-(3-chlorophenyl)piperazine promotes the reaction [the compound results in decreased activity of [GABRA1 protein binds to GABRB2 protein binds to GABRG2 protein]] (PMID 23266428)
- the compound promotes the reaction [1-(3-chlorophenyl)piperazine results in decreased activity of [GABRA1 protein binds to GABRB2 protein binds to GABRG2 protein]] (PMID 23266428)
- the compound promotes the reaction [Cocaine results in decreased activity of [GABRA1 protein binds to GABRB2 protein binds to GABRG2 protein]] (PMID 23266428)
- the compound results in decreased activity of [GABRA1 protein binds to GABRB2 protein binds to GABRG2 protein] (PMID 23266428)
- Cocaine promotes the reaction [the compound results in decreased activity of [GABRA1 protein binds to GABRB2 protein binds to GABRG2 protein]] (PMID 23266428)
- the compound inhibits the reaction [MAOA protein results in decreased amination of Dopamine] (PMID 26721607)
- the compound inhibits the reaction [MAOA protein results in decreased amination of Serotonin] (PMID 26721607)
- the compound inhibits the reaction [MAOB protein results in decreased amination of Serotonin] (PMID 26721607)
- [Arachidonic Acid results in increased activity of PTGS1 protein] which results in increased susceptibility to the compound (PMID 21163909)
- [[Arachidonic Acid results in increased activity of PTGS1 protein] which results in increased susceptibility to the compound] which results in increased abundance of 8-Hydroxy-2'-Deoxyguanosine (PMID 21163909)
- PTGS1 protein results in increased susceptibility to the compound (PMID 21163909)
- [Arachidonic Acid results in increased activity of PTGS2 protein] which results in increased susceptibility to the compound (PMID 21163909)
- [[Arachidonic Acid results in increased activity of PTGS2 protein] which results in increased susceptibility to the compound] which results in increased abundance of 8-Hydroxy-2'-Deoxyguanosine (PMID 21163909)
- PTGS2 protein results in increased susceptibility to the compound (PMID 21163909)

Compound: 3,4-Methylenedioxyamphetamine (MeSH D015104)
